Model: Myc-induced altered metabolism activates AMPK and p53, which sensitizes the mitochondrial apoptosis pathway
Myc-induced AMPK-phospho p53 pathway activates Bak to sensitize mitochondrial apoptosis. Anni I. Nieminen, et al. Proc Natl Acad Sci U S A. 2013 May 14;110(20):E1839-E1848. PMC3657814, F8

A model: Myc-induced altered metabolism activates AMPK and p53, which sensitizes the mitochondrial apoptosis pathway. Activation of Myc promotes metabolic transformation, which adapts cells to meet the biosynthetic and bioenergetic requirements of rapid cell proliferation. Metabolic transformation decreases cellular ATP levels, activating the cellular energy sensor AMPK. AMPK promotes catabolic mode of metabolism (phospho-ACC) and contributes to establishment of glutaminolytic pathway (GLS). These AMPK-mediated processes release carbon for bioenergetic reactions and provide glutamine-derived nitrogen for biosynthesis of nucleic acids and nonessential amino acids (). However, AMPK also induces phosphorylation of p53 at Ser15, which stabilizes the protein and leads to mitochondrial accumulation of p53. At the mitochondrial surface, phospho-p53 adjoins and rearranges the Bak–Bcl-xL complex (Fig. S3N), resulting in conformational activation of Bak and apoptotic sensitization. This mechanism may act as a failsafe mechanism against cells with an inability to recover from energy stress, for example, due to oncogene-enforced cell cycle progression.

Automatic matches of the figure's words to Mus musculus gene names (unchecked): Myc, Gls, Acc
